beta-D-Glucan
KEGG compound C00551
Also called: beta-Glucan

[Pathways]
- Neutrophil extracellular trap formation (map04613)

[Comment]
- Generic compound in reaction hierarchy

[Cross-references]
- CAS: 9041-22-9
- PubChem: 3832
- ChEBI: 28793
- PDB-CCD: CTR[PDBj]
